Regulon: PyrR regulon
Organism: Bacillus cereus ATCC 14579
Source: RegPrecise 3
Regulator type: RNA regulatory element
Size: 11 genes in 4 operons
Method: comparative genomics reconstruction; positions are relative to the first gene's start codon
Biological process: Pyrimidine metabolism
Effector: PyrR
Regulator family: RF00515
Regulog: PyrR - Bacillales

Regulated operons:
Operon BC5442
  Element: AGTCCTTTAACCCAA... at -165 (score 55.8)
  BC5442: Major facilitator superfamily (MFS) transport protein
Operon pyrB-pyrC-carA-carB-pyrK-pyrD-pyrF-pyrE
  Element: AATAACCTTTTAATT... at -156 (score 49.8)
  pyrB (BC3889): Aspartate carbamoyltransferase (EC 2.1.3.2)
  pyrC (BC3888): Dihydroorotase (EC 3.5.2.3)
  carA (BC3887): Carbamoyl-phosphate synthase small chain (EC 6.3.5.5)
  carB (BC3886): Carbamoyl-phosphate synthase large chain (EC 6.3.5.5)
  pyrK (BC3885): Dihydroorotate dehydrogenase electron transfer subunit (EC 1.3.3.1)
  pyrD (BC3884): Dihydroorotate dehydrogenase, catalytic subunit (EC 1.3.3.1)
  pyrF (BC3883): Orotidine 5'-phosphate decarboxylase (EC 4.1.1.23)
  pyrE (BC3882): Orotate phosphoribosyltransferase (EC 2.4.2.10)
Operon pyrP
  Element: AAAGCCCTTTTAAAT... at -87 (score 82.8)
  pyrP (BC3890): Uracil permease
Operon pyrR
  Element: ATGATCCTTTAACAC... at -157 (score 55.1)
  pyrR (BC3891): Uracil phosphoribosyltransferase (EC 2.4.2.9) / Pyrimidine operon regulatory protein PyrR
